dabrafenib
organism not stated, Comparative Toxicogenomics Database, MeSH C561627

Dabrafenib results in decreased activity of protein:
- ABCB1, ABCG2 (PMID 34780725)

Interactions in context:
- dabrafenib inhibits the reaction [ABCB1 protein results in decreased susceptibility to Daunorubicin] (PMID 34780725)
- dabrafenib inhibits the reaction [ABCB1 protein results in increased export of bisbenzimide ethoxide trihydrochloride] (PMID 34780725)
- dabrafenib inhibits the reaction [ABCG2 protein results in decreased susceptibility to Mitoxantrone] (PMID 34780725)
- dabrafenib inhibits the reaction [ABCG2 protein results in increased export of bisbenzimide ethoxide trihydrochloride] (PMID 34780725)
- dabrafenib inhibits the reaction [ABCG2 protein results in increased export of Mitoxantrone] (PMID 34780725)
